Organism: not recorded
Copies in the complex: 4

## Reactions catalysed
Adenosine triphosphate + L-Histidine + β-Alanine => Adenosine diphosphate + Phosphate + Carnosine
Adenosine triphosphate + 1-Methylhistidine + β-Alanine => Adenosine diphosphate + Phosphate + Anserine

Enzyme or complex: Carnosine synthase 1 (Uncharacterized protein, UniProt A5PJL9)